2-Polyprenyl-Phenol (cpd36465) in ModelSEED biochemistry

formula C11H13OR, charge 0; SMILES *C/C(C)=C/Cc1ccccc1O

Synonyms: a 2-(all-trans-polyprenyl)phenol

MetaCyc 2-Polyprenyl-Phenol

Formed in:
- H+ + 4-Hydroxy-3-polyprenylbenzoates <=> CO2 + 2-Polyprenyl-Phenol (rxn43246)
Consumed in:
- NADPH + O2 + H+ + 2-Polyprenyl-Phenol <=> H2O + NADP + 3-Polyrenyl-benzene-1-2-diols (rxn40891, EC 1.14.13.240)